Hmga1 mouse PMID:15893306
GO-CAM causal activity model. Organism: Mus musculus.
Gene products: Hmga1

Activities:
1. activity of Hmga1 [direct assay: PMID 15893306]
   occurs in: nucleus [PMID 15893306]
2. activity of Hmga1 [direct assay: PMID 15893306]
   occurs in: cytoplasm [PMID 15893306]
3. activity of Hmga1 [direct assay: PMID 15893306]
   occurs in: mitochondrion [PMID 15893306]
4. D-loop DNA binding, enabled by Hmga1 [direct assay: PMID 15893306]
   occurs in: mitochondrion [PMID 15893306]